Fmo1 (MGI:MGI:1310002)
Organism: Mus musculus
Type: Gene Ontology causal activity model

Annotated activities:
- Fmo1 acts causally upstream of or within xenobiotic metabolic process [mutant phenotype: PMID 19262426]
- Fmo1 has monooxygenase activity [sequence orthology: PMID 19262426]